Relations of Homo sapiens MAP3K8 in Comparative Toxicogenomics Database, through Pathway Commons
Pathway Commons computed the links between genes from records about chemicals. Many just mean that two genes share a chemical or a treatment in the cited papers.

MAP3K8 has its expression controlled by ESR2 [PMID 19059307]; NOG [PMID 27188386]; PPARA [PMID 19710929]; TNF [PMID 30547786].
MAP3K8 has its state changed by AQP7 [PMID 11972053, 32406909]; AQP9 [PMID 11972053, 19341753, 32406909]; AS3MT [PMID 28537708, 32406909]; CTSL [PMID 23968587, 32406909]; GSTO1 [PMID 16930657, 32406909]; IL1B [PMID 23017228]; PNP [PMID 12928150, 19248796, 32406909]; SLCO1B1 [PMID 16479312, 32406909].
MAP3K8 is affected by (-)-demecolcine [PMID 23649840]; (-)-epigallocatechin 3-gallate [PMID 22079256]; 17beta-estradiol [PMID 22574217]; 2,3,7,8-tetrachlorodibenzodioxine [PMID 11489354, 20106945, 21632981, 21724226, 33387578]; 5-aza-2'-deoxycytidine [PMID 17621267, 23300844]; 8-Br-cAMP [PMID 22079614]; Arsenic [PMID 25304211, 32525701]; CGP 52608 [PMID 28238834]; Copper [PMID 30911355]; Lactic Acid [PMID 30851411]; N(alpha)-methyl-L-tryptophan [PMID 31054353]; S-(1,2-dichlorovinyl)-L-cysteine [PMID 33725128, 35811015]; Selenium [PMID 19244175]; Vincristine [PMID 23649840]; Vitamin E [PMID 19244175]; adefovir pivoxil [PMID 25596134]; aflatoxin B1 [PMID 20106945, 27153756, 30157460]; albendazole [PMID 16861626]; all-trans-retinoic acid [PMID 21934132, 23830798, 33167477]; aristolochic acid A [PMID 33212167]; arsenite(3-) [PMID 32406909]; belinostat [PMID 27188386]; benzene [PMID 20359517]; benzo[a]pyrene [PMID 20106945, 21632981, 22228805, 22316170, 27901495]; benzoates [PMID 29472718].
MAP3K8 is affected by cadmium dichloride [PMID 25596134]; calcitriol [PMID 16002434]; chelator [PMID 30911355]; chloroacetaldehyde [PMID 25596134]; cisplatin [PMID 23300844, 25596134, 27392435]; copper(II) sulfate [PMID 19549813]; cyclosporin A [PMID 25562108, 27989131]; dexamethasone [PMID 25047013]; dichloromethane [PMID 20359517]; dioxygen [PMID 25596134]; dorsomorphin [PMID 27188386]; doxorubicin [PMID 29803840]; entinostat [PMID 27188386]; ethyl methanesulfonate [PMID 23649840]; ethylbenzene [PMID 20359517]; gold molecular entity [PMID 34973136]; hexadecanoic acid [PMID 30547786]; hydrogen peroxide [PMID 20044591]; ivermectin [PMID 16861626]; leflunomide [PMID 28988120]; lipopolysaccharide [PMID 22169119, 22687549, 35811015]; methotrexate [PMID 21678067, 24449571]; methyl methanesulfonate [PMID 23649840]; methylisothiazolinone [PMID 31629900]; methylmercury chloride [PMID 28001369].
MAP3K8 is affected by nickel dichloride [PMID 17312168]; o-xylene [PMID 20359517]; obeticholic acid [PMID 27939613]; ochratoxin A [PMID 30763683]; oleic acid [PMID 30547786]; paracetamol [PMID 26690555]; phenylmercury acetate [PMID 26272509, 27188386]; pirinixic acid [PMID 19710929]; potassium chromate [PMID 22079256]; progesterone [PMID 18070364, 19690047]; protein kinase inhibitor [PMID 28003376]; quercetin [PMID 21632981]; quinoline [PMID 16973359]; raloxifene hydrochloride [PMID 19059307]; sertraline [PMID 24865413]; sodium arsenite [PMID 12016162, 25493608]; sodium dodecyl sulfate [PMID 31734321]; sulforaphane [PMID 30529165, 31838189]; tamoxifen [PMID 19059307]; toluene [PMID 20359517]; trichloroethene [PMID 20359517]; trichostatin A [PMID 24935251]; tris(2-butoxyethyl) phosphate [PMID 29024780]; valproic acid [PMID 23179753, 24383497, 24935251, 25979313, 26272509, 27188386 and 1 more]; vorinostat [PMID 27188386].
MAP3K8 is affected by zoledronic acid [PMID 24714768, 25596134].
MAP3K8 is in a complex with G3BP1; RORA.